A drug

Properties
- Formula: C7H7N4O2. C5H14NO
- Exact mass: 283.1644
- Mol weight: 283.33
- Component: Theophylline, Choline

Efficacy
- Bronchodilator, Phosphodiesterase inhibitor

Pathways of the targets
- Calcium signaling pathway (hsa04020)
- cGMP-PKG signaling pathway (hsa04022)
- cAMP signaling pathway (hsa04024)
- Neuroactive ligand-receptor interaction (hsa04080)

Metabolism
- Enzyme: CYP1A2

Class
- Respiratory system agent
- DG01616  Xanthine derivative
- DG01609  Xanthine-type bronchodilator
- Metabolizing enzyme substrate
- DG01892  CYP1A2 substrate

This drug is Oxtriphylline (USP).
KEGG drug D02017
Also called: Choline theophyllinate (INN); Choline theophylline (JAN); Theophyline and choline; Theocolin (TN)

Classification
- Anatomical Therapeutic Chemical (ATC) classification > R RESPIRATORY SYSTEM > R03 DRUGS FOR OBSTRUCTIVE AIRWAY DISEASES > R03D OTHER SYSTEMIC DRUGS FOR OBSTRUCTIVE AIRWAY DISEASES > R03DA Xanthines > R03DA02 Choline theophyllinate
- Drug groups > Respiratory system agent > DG01616  Xanthine derivative > DG01609  Xanthine-type bronchodilator
- Drug groups > Metabolizing enzyme substrate > DG01892  CYP1A2 substrate
- Target-based classification of drugs > G Protein-coupled receptors > Rhodopsin family > Adenosine > ADORA1
- Target-based classification of drugs > G Protein-coupled receptors > Rhodopsin family > Adenosine > ADORA2A
- Target-based classification of drugs > Enzymes > Hydrolases (EC3) > Phosphodiesterases > PDE
- Drug metabolizing enzymes and transporters [br08309.html] > Drug metabolizing enzymes

Comment
- Xanthine derivative
- ATC code: R03DA02

Cross-references
- CAS: 4499-40-5
- PubChem: 7849079
- LigandBox: D02017
- J-GLOBAL: J220.275A
